hexadecanedioyl-CoA + H2O = hexadecanedioate + CoA + H(+)
Rhea reaction RHEA:67696

Participants:
- hexadecanedioyl-CoA [hexadecanedioyl-CoA(5−)]: CHEBI:77085; formula C37H59N7O19P3S, charge -5; SMILES CC(C)(COP(=O)([O-])OP(=O)([O-])OC[C@H]1O[C@@H](n2cnc3c(N)ncnc32)[C@H](O)[C@@H]1OP(=O)([O-])[O-])[C@@H](O)C(=O)NCCC(=O)NCCSC(=O)CCCCCCCCCCCCCCC(=O)[O-]
- H2O [water]: CHEBI:15377; formula H2O, charge 0; SMILES O
- hexadecanedioate [hexadecanedioate(2−)]: CHEBI:76276; formula C16H28O4, charge -2; SMILES O=C([O-])CCCCCCCCCCCCCCC(=O)[O-]
- CoA [coenzyme A(4−)]: CHEBI:57287; formula C21H32N7O16P3S, charge -4; SMILES CC(C)(COP(=O)([O-])OP(=O)([O-])OC[C@H]1O[C@@H](n2cnc3c(N)ncnc32)[C@H](O)[C@@H]1OP(=O)([O-])[O-])[C@@H](O)C(=O)NCCC(=O)NCCS
- H(+) [hydron]: CHEBI:15378; formula H, charge 1; SMILES [H+]
Reaction SMILES (left to right): CC(C)(COP(=O)([O-])OP(=O)([O-])OC[C@H]1O[C@@H](N2C=NC3=C2N=CN=C3N)[C@H](O)[C@@H]1OP(=O)([O-])[O-])[C@@H](O)C(=O)NCCC(=O)NCCSC(=O)CCCCCCCCCCCCCCC(=O)[O-].[H]O[H]>>O=C([O-])CCCCCCCCCCCCCCC(=O)[O-].CC(C)(COP(=O)([O-])OP(=O)([O-])OC[C@H]1O[C@@H](N2C=NC3=C2N=CN=C3N)[C@H](O)[C@@H]1OP(=O)([O-])[O-])[C@@H](O)C(=O)NCCC(=O)NCCS.[H+]
Status: approved, chemically balanced.
Gene Ontology function: GO:0052816 long-chain fatty acyl-CoA hydrolase activity
Specific form of: a long-chain fatty acyl-CoA + H2O = a long-chain fatty acid + CoA + H(+) (RHEA:67680); omega-dicarboxyl-CoA + H2O = a dicarboxylate + CoA + H(+) (RHEA:78267)

Enzymes curated in Swiss-Prot (3 proteins, 3 organisms):
- Homo sapiens (Human): ABCD3, ATP-binding cassette sub-family D member 3 (P28288; physiological direction left-to-right; curator inference; PMID:24333844, PMID:29397936)
- Mus musculus (Mouse): Abcd3, ATP-binding cassette sub-family D member 3 (P55096; physiological direction left-to-right; by similarity)
- Rattus norvegicus (Rat): Abcd3, ATP-binding cassette sub-family D member 3 (P16970; physiological direction left-to-right; by similarity)

Literature: PMID:24333844
